Candidate Caenorhabditis elegans genes, from OCR of the figure and alias matching: acy-1, kin-1, kin-2, unc-13

Caption: The model depicted is based on the genetic evidence and has not been confirmed by binding or electrophysiological data. Volatile anesthetics (VAs) are shown inhibiting UNC-13 as previously proposed . The direct target of the cyclic adenosine monophosphate (cAMP)-activated protein kinase A catalytic subunit KIN-1 is unknown but is unlikely to be UNC-13.
Paper: A Gain-of-function Mutation in Adenylate Cyclase Confers Isoflurane Resistance in C. elegans. Owais Saifee, et al. Anesthesiology. ;115(6):1162-1171. PMC3226976, F6
Pathway figure: A Gain-of-function Mutation in Adenylate Cyclase Confers Isoflurane Resistance in C. elegans
